A compound

Properties:
  Formula: C54H76N8O15
  Exact mass: 1076.543
  Mol weight: 1077.2258
  Sequence: 0 Hpl  1 Gln  2 Thr  3 Tyr  4 Ahp  5 Leu  6 Tyr  7 Ile (Cyclization: 2-7)
  Type: NRP
  Organism: Microcystis aeruginosa

This compound is Aeruginopeptin 917S-B.
KEGG compound C15749

Comment:
  3 Tyr is modified by tetrahydro. (i.e. tetrahydrotyrosine, ThTyr)
  6 Tyr is modified by N-methyl. (i.e. N-Methyltyrosine, MeTyr)

Cross-references:
  PubChem: 47205075
  ChEBI: 80077
  NIKKAJI: J2.796.087A
